fontiphorin alkylated fragment (FonA67-80) biosynthetic gene cluster from Fontimonas thermophila (MIBiG BGC0003344)

Organism: Fontimonas thermophila (NCBI taxon 1076937)
Biosynthetic class: ribosomal, RiPP (RiPP type Other; precursor peptide SAMN04488120_101262)
Locus: FOOC01000001.1, positions 297482-299471. Evidence linking the locus to the compound: Heterologous expression [doi:10.1021/acschembio.5c00987]; In vitro expression [doi:10.1021/acschembio.5c00987]
Annotation: completeness complete, quality questionable.

Compounds
fontiphorin alkylated fragment (FonA67-80): C54H84N16O21S2, 1356.5438 Da; SMILES C(O)C(N)C(NCC(NC(C(NC(C(NC(C1OC(SCC(=O)N)=C(C(NCC(NC(CCC(=O)O)C(NCC(NC(C2OC(SCC(=O)C)=C(C(=O)NCC(=O)NC(C(O)=O)CCCCN)N=2)CCCCC)=O)=O)=O)=O)N=1)CCCCN)=O)C)=O)CCC(O)=O)=O)=O; structure evidence: Mass spectrometry [doi:10.1021/acschembio.5c00987]

Annotated genes
fonA (SFF26396.1): Captophorin precursor

Enzyme order: fonA->fonB->fonC => Fontiphorin [doi:10.1021/acschembio.5c00987]

References: doi:10.1021/acschembio.5c00987